Pathway figure: Some CSF Kynurenine Pathway Intermediates Associated with Disease Evolution in Amyotrophic Lateral Sclerosis
Paper: Some CSF Kynurenine Pathway Intermediates Associated with Disease Evolution in Amyotrophic Lateral Sclerosis. Hugo Alarcan, et al. Biomolecules. 2021 May;11(5):691. PMC8147980, F1

Caption: Metabolic pathway explored in this work. Colored dots are present only when the metabolite had a VIP value > 0.8 for one of the following parameters: ALSFRS variation (first dot), weight loss (second dot), FVC over year (third dot), survival (fourth doth). A blue dot indicates a decrease of the feature and a red dot an increase. TCA: Tricarboxylic acids.
